2-deoxy-4-epi-scyllo-inosose synthase
EC 4.2.3.230
Also called: eboD (gene name)

Reactions in KEGG:
- D-Mannose 6-phosphate <=> 2-Deoxy-4-epi-scyllo-inosose + Orthophosphate (R13490)

Orthologs:
- 2-deoxy-4-epi-scyllo-inosose synthase (eboD, K28327)
